Fatty acid elongation via elongase pathway of ER

Organism: Cryptosporidium hominis TU502
Source: Library of Apicomplexan Metabolic Pathways (LAMP)

Enzymes:
- Long chain beta-keto reductase; EC Number: 1.1.1.330; Gene id: Chro.30277
- Long chain trans-2,3-enoyl-CoA reductase; EC Number: 1.3.1.93; Gene id: Chro.20132
- Elongase; EC Number: 2.3.1.199; Gene id: Chro.80534
- Diacylglycerol O-acyltransferase; EC Number: 2.3.1.20; Gene id: Chro.20121
- Diacylglycerol O-acyltransferase; EC Number: 2.3.1.20; Gene id: Chro.60038
- Fatty-acyl-CoA thioesterase I; EC Number: 3.1.2.2; Gene id: Missing in annotation
- Long chain 3-hydroxy acyl-CoA dehydratase; EC Number: 4.2.1.134; Gene id: Chro.30252
- Long-chain-fatty-acid-CoA-ligase; EC Number: 6.2.1.3; Gene id: Chro.30084
- Long-chain-fatty-acid-CoA-ligase; EC Number: 6.2.1.3; Gene id: Chro.40386
- Long-chain-fatty-acid-CoA-ligase; EC Number: 6.2.1.3; Gene id: Chro.50052
- Cytosolic acetyl-CoA carboxylase (ACCase2); EC Number: 6.3.4.14; 6.4.1.2; Gene id: Chro.80425
- Acyl-CoA binding protein; EC Number: none; Gene id: Chro.10136

There are two different types of fatty acid elongation takes place in different organisms. These elongation pathways use Coenzyme-A as acyl carrier rather than acyl carrier protein (ACP) as in fatty acid synthesis systems FAS I and FAS II. The first type, mitochondrial fatty acid elongation is the reversal of fatty acid oxidation. This utilises acetyl-CoA as a substrate and extends the chain length of fatty acids with two carbons. This process acts mainly on acyl-CoA shorter than C16. The second process is the elongation pathway of endoplasmic reticulum, which is present in plants, mammals, yeast and other lower eukaryotes. This is a four-step reaction each catalysed by individual enzymes. These enzymes are beta-ketoacyl-CoA synthase, beta-ketoacyl-CoA reductase, beta-hydroxyacyl-CoA dehydratase and trans-2-enoyl-CoA reductase. This pathway mainly acts with acyl-CoA of chain length C16 or larger and important in the generation very long chain fatty acids. This process utilises malonyl-CoA rather than acetyl-CoA for chain elongation. The first enzyme which leads to condensation of malonyl-CoA with acyl-CoA (beta-ketoacyl-CoA synthase) is also called as elongase. There is a single elongase gene in Cryptosporidia as opposed to three different elongase genes in yeast and Coccidia such as Toxoplasma gondii with different substrate specificities. In addition to fatty acid elongation, fatty acid salvage has also been included to this pathway. The fatty acids salvaged from host with the action of acyl-CoA binding proteins (ACBP) can be converted to triacylglycerides with the action of ER-localised enzymes diacylglycerol O-acyltransferase (DGAT) and can be stored in lipid bodies.

Sources and fates of metabolites:
- substrate Fatty acid (upto C16), from Host
- product Long-chain Fatty acid, used in Phosphatidylethanolamine and phosphatidylserine metabolism
- substrate Acetyl-CoA, from Pyruvate metabolism
- product Acyl-CoA, used in GPI anchor biosynthesis
- substrate Diacylglycerol, from Phosphatidylethanolamine and phosphatidylserine metabolism, Inositol phosphate metabolism
- product Triacylglycerol, used in Recycling of phospholipids, Storage in lipid bodies
- substrate CoA, from CoA biosynthesis
